Enhancing an Oxidative “Trojan Horse” Action of Vitamin C with Arsenic Trioxide for Effective Suppression of KRAS-Mutant Cancers: A Promising Path at the Bedside
Enhancing an Oxidative “Trojan Horse” Action of Vitamin C with Arsenic Trioxide for Effective Suppression of KRAS-Mutant Cancers: A Promising Path at the Bedside. Agata N. Burska, et al. Cells. 2022 Nov;11(21):3454. PMC9657932, F5

The Warburg effect in RAS-expressing cancer cells. RAS-expressing cells are exposed in the tumor microenvironment to hypoxia, acidosis, and stromal cell formation that significantly affect the glycolysis as well as important signaling such as PI3K and HIF1 (not displayed). All these lead to an additional impairment in the efficiency of the TCA cycle, where the OXPHOS is decreased. The major alteration comes from the choice of cancer cells to preferentially metabolize anaerobically glucose, even under normoxia, which is referred to as the Warburg effect. RAS-expressing cells show high glucose uptake by GLUT1, a major increase of the glycolysis and the massive production of lactate catalyzed by LDHA, from which only a very small amount enters the mitochondria. The majority of lactate is transported outside of the cell, further promoting low pH and tumor growth. In parallel with the decreased overall flux of pyruvate through the TCA cycle, there is an increase of the utilization of glutamine, in particular its carbon backbone and amino moiety either by entering the TCA cycle as -ketoglutarate or transamination to sustain biosynthetic metabolic pathways such as amino acid, nucleotide, and glutathione synthesis. Glutamine is transported to the cell through the SCL1A5 transporter, entering the mitochondria where GLS1 hydrolysis converts it to glutamate and ammonia. Glutamate is then converted by oxidative deamination to -ketoglutarate and ammonia catalyzed by GDH1 and enters the TCA cycle. Abbreviations: PI3K, phosphatidylinositol 3-kinase; HIF1, hypoxia-inducible factor-1; TCA cycle, tricarboxylic acid/Krebbs cycle; OXPHOS, oxidative phosphorylation; GLUT1, glucose transporter-1; LDHA, lactate dehydrogenase A; NonOxPPP, non-oxidative penthose phosphate pathway; HBP, hexosamine biosynthetic pathway; SBP, serine biosynthetic pathway; SCL1A5, alanine-serine-cysteine transporter 2; GLS1, K-type mitochondrial glutaminase (phosphate-activated amidohydrolase); GDH1, mitochondrial glutamate dehydrogenase.
